monolignol glucosides biosynthesis

Organism: Arabidopsis thaliana
Source: AraCyc 15.0

Steps:
1. UDP-α-D-glucose + dihydroconiferyl alcohol => H+ + dihydroconiferyl alcohol glucoside + UDP (EC 2.4.1; RXN-95)
   no enzyme is linked to this step in the database
2. UDP-α-D-glucose + sinapaldehyde => H+ + sinapaldehyde glucoside + UDP (EC 2.4.1; RXN-92)
   enzyme: UDP-glucose:sinapaldehyde 4-β-D-glucosyltransferase, encoded by AT3G50740.1; Km sinapaldehyde 460 µM; evidence: experimental, PMID 15907484
3. UDP-α-D-glucose + coniferaldehyde => H+ + coniferaldehyde glucoside + UDP (EC 2.4.1; RXN-91)
   enzyme: UDP-glucose:coniferaldehyde 4-β-D-glucosyltransferase, encoded by AT3G50740.1; Km coniferaldehyde 270 µM; evidence: experimental, PMID 15907484
4. UDP-α-D-glucose + sinapyl alcohol => H+ + syringin + UDP (EC 2.4.1.111; RXN-90)
   no enzyme is linked to this step in the database

Genes (1): UGT72E1

Identifier: PWY-83
Pathway class: Lignin Biosynthesis; Metabolic Clusters
Evidence: author statement, experimental
References: PMID 11042211, 10973093, 5593877, 4731963, 11430981, 10853, 6210530, 15907484, 11430982, 9211851

Summary:
General background: In terms of both frequency and magnitude of plant biomass accumulation, the transfer of the glycosyl moiety is one of the most important biochemical reactions known. Two-thirds of the biosphere`s carbon existing as carbohydrates is due to this kind of reaction. Transfer of the glycosyl moiety from sugar nucleotides to a large number and molecular diversity of acceptors is catalyzed by glycosyltransferases. 

Glucosyltransferases as one subclass of glycosyltransferases are involved in the glucosylation of a broad variety of secondary plant metabolites, amongst them monolignols involved in the metabolic sequence of lignin biosynthesis. Modifying enzymes such as the multigene family of glucosyltransferases contribute to the plasticity of metabolism where corresponding products are either involved in a particular biosynthetic route or may act as gateways into different metabolic pathways [PMID 11042211] [PMID 10973093].

The presence and significance to lignification of glucosylated cinnamyl alcohols in the cambium of woody plants were emphasized several decades ago by Freudenberg [PMID 5593877]. Although glucosyltransferases in general may cover a broad substrate spectrum it has been demonstrated that certain glucosyltransferases exhibit a rather strict specificity towards their substrates [PMID 4731963] [PMID 11430981] [PMID 15907484].

About the pathway: The most prominent monolignol glucoside accumulating in a variety of plants is the 4-O-β-D-glucopyranoside of trans-coniferyl alcohol, i.e. coniferin (coniferin metabolism). The enzyme catalyzing the formation of coniferin has been purified from different plant sources [PMID 10853] and appears to be most active in developing xylem of gymnosperms [PMID 6210530] [PMID 11430981].

The UDPG:coniferyl alcohol glucosyltransferase (CAGT) also glucosylates sinapyl alcohol with high efficiency in pine cambium and cell cultures of Forsythia and Rosa spec. [PMID 10853]. In addition, coniferyl and sinapyl aldehydes have been converted with comparable catalytic efficiency [PMID 6210530] [PMID 11430981] [PMID 10853]. Recent investigation of the multigene family encoding enzymes conjugating lignin monomers in Arabidopsis thaliana [PMID 15907484] revealed a single gene expressing a CAGT highly specific for coniferyl and sinapyl aldehydes. The recombinant expressed enzyme significantly differs from the other members of this gene family with regard to substrate preference as they specifically encode enzymes for the glucosylation of the monolignol alcohols. These findings confirm the long assumed incorporation of aldehydic components into lignin because the phloroglucinol-HCl lignin specific dye reaction depends on the presence of aldehyde groups.

Additionally, it has been demonstrated that dihydroconiferyl alcohol, a monomer isolated from developing xylem of Pinus contorta but usually not regarded as an important component of the lignin biosynthetic pathway had also been converted into the 4-O-β-D-glucopyranoside[PMID 11430981]. Moreover, the catalytic activity for the formation of dihydroconiferyl alcohol has been found in the microsomal fraction of developing pine xylem [PMID 11430982]. In addition, this rare monolignol has been determined as a major component in lignin of a mutant loblolly pine accounting for around 30% per unit [PMID 9211851] emphasizing the metabolic plasticity of monomeric components involved in lignin biosynthesis.
